Dihexyverine hydrochloride (USAN)
KEGG drug D03824

Properties
Formula: C20H35NO2. HCl
Exact mass: 357.2435
Mol weight: 357.96

Efficacy
Antispasmodic, Muscarinic acetylcholine receptor antagonist

Pathways of the targets
Neuroactive ligand-receptor interaction (hsa04080)

Interactions
Drug interaction

Class
Neuropsychiatric agent
DG01491 Muscarinic cholinergic receptor antagonist

Comment
ATC code: A03AA08
Chemical structure group: DG00033

Cross-references
CAS: 5588-25-0
PubChem: 17397910
ChEMBL: CHEMBL2106632
LigandBox: D03824
NIKKAJI: J349.745C
